Caption: Proposed pathway of ganglioside synthesis. The box encloses gangliosides, whose biosynthesis is blocked in β1,4GalNAc-T-deficient mice. LacCer, lactosylceramide .
Paper: Complex gangliosides are essential in spermatogenesis of mice: Possible roles in the transport of testosterone. Kogo Takamiya, et al. Proc Natl Acad Sci U S A. 1998 Oct 13;95(21):12147-12152. PMC22799, F1
Pathway figure: Proposed pathway of ganglioside synthesis
